Reaction: (6E,10E)-geranyllinalool,[reduced NADPH---hemoprotein reductase]:oxygen oxidoreductase
KEGG reaction R10562

[Equation]
(E,E)-Geranyllinalool + [Reduced NADPH---hemoprotein reductase] + Oxygen <=> (E,E)-4,8,12-Trimethyltrideca-1,3,7,11-tetraene + But-3-en-2-one + [Oxidized NADPH---hemoprotein reductase] + 2 H2O

[Compounds]
H2O (C00001, H2O)
Oxygen (C00007, O2)
[Reduced NADPH---hemoprotein reductase] (C03024)
[Oxidized NADPH---hemoprotein reductase] (C03161)
(E,E)-Geranyllinalool (C20681, C20H34O)
(E,E)-4,8,12-Trimethyltrideca-1,3,7,11-tetraene (C20700, C16H26)
But-3-en-2-one (C20701, C4H6O)

[Substrate-product pairs]
(E,E)-Geranyllinalool / (E,E)-4,8,12-Trimethyltrideca-1,3,7,11-tetraene (RC03196)

[Pathways]
Diterpenoid biosynthesis (map00904)
Biosynthesis of secondary metabolites (map01110)

[Enzymes]
trimethyltridecatetraene synthase (EC 1.14.14.58)
(EC 1.14.-.-)

[Orthologs]
trimethyltridecatetraene/dimethylnonatriene synthase (CYP82G1, K17961): Arabidopsis CYP82G1
trimethyltridecatetraene/dimethylnonatriene synthase (CYP92C5, K22639)
trimethyltridecatetraene synthase (CYP92C6, K22640)

[Comment]
CYP82G1

[Cross-references]
RHEA: 13548
